ZDB-PUB-110214-28 setd3 Drer
Organism: Danio rerio
Type: Gene Ontology causal activity model

Activities:
1. histone H3K36 methyltransferase activity, enabled by setd3 [direct assay: PMID 21307598]

Gene products: setd3